Hedgehog Signaling: Linking Embryonic Lung Development and Asthmatic Airway Remodeling
Hedgehog Signaling: Linking Embryonic Lung Development and Asthmatic Airway Remodeling. Ling-Hui Zeng, et al. Cells. 2022 Jun;11(11):1774. PMC9179967, F6

A proposed mechanism for what occurs during pathogenic and immune system interaction with the Hh signaling pathway. Pathogens become a cause to damage the host tissue and encourage the activation of the Hh signaling pathway. Pathogens play an essential role in immunity and the repair process due to key roles in. If Hh signaling is not regulated properly, it can cause fibrosis, immune cell imbalances, or T-cell receptors (TCR) selection. Pathogens such as Epstein–Barr Virus (EBV), Hepatitis B and C virus (HBV and HCV), Human Immunodeficiency Viruses (HIV), and Helicobacter Pylori (H.P.) have been shown to directly alter Hh pathway activity. Once Hh signaling is activated, it can aggravate or restrain these damaging outcomes.
